Ortholog: eudesmane-5,11-diol synthase
KEGG ortholog K23754
Symbol: EDS
EC: 4.2.3.197

Reactions catalysed:
- trans,trans-Farnesyl diphosphate + 2 H2O <=> 7-epi-ent-Eudesmane-5,11-diol + Diphosphate (R12259)

Functional classification:
- KEGG Orthology (KO) > Not Included in Pathway or Brite > Unclassified: metabolism > Enzymes with EC numbers
- Enzymes > 4. Lyases > 4.2  Carbon-oxygen lyases > 4.2.3  Acting on phosphates > 4.2.3.197  eudesmane-5,11-diol synthase

Genes in model organisms:
- Oryza sativa japonica (Japanese rice): 107276496, 4332889, 4332895, 9272299

References:
- Liang J et al. Direct production of dihydroxylated sesquiterpenoids by a maize terpene synthase. Plant J 94:847-856 (2018) PMID:29570233
